Drug: Rilpivirine (JAN/USAN/INN)
KEGG drug D09720
Also called: Rekambys (TN)

Properties
Formula: C22H18N6
Exact mass: 366.1593
Mol weight: 366.42

Efficacy
Antiviral, Reverse transcriptase inhibitor

Targets
HIV-1 reverse transcriptase

Pathways of the targets
Viral genome structure (ko03230)
Viral replication (ko03240)
Viral life cycle - HIV-1 (ko03250)

Metabolism
Enzyme: CYP3A

Class
Antiviral
DG01889  Non-nucleoside reverse transcriptase inhibitor (NNRTI)
DG03107  Anti-HIV agent
DG01656  HIV reverse transcriptase inhibitor
Metabolizing enzyme substrate
DG01633  CYP3A/CYP3A4 substrate

Classification
Anatomical Therapeutic Chemical (ATC) classification > J ANTIINFECTIVES FOR SYSTEMIC USE > J05 ANTIVIRALS FOR SYSTEMIC USE > J05A DIRECT ACTING ANTIVIRALS > J05AG Non-nucleoside reverse transcriptase inhibitors > J05AG05 Rilpivirine
Therapeutic category of drugs in Japan > 6  Agents against pathologic organisms and parasites > 62  Chemotherapeutics > 625  Antivirals > 6250  Antivirals
Drug groups > Antiviral > DG01889  Non-nucleoside reverse transcriptase inhibitor (NNRTI) > DG00663  Rilpivirine
Drug groups > Antiviral > DG03107  Anti-HIV agent > DG01656  HIV reverse transcriptase inhibitor > DG00663  Rilpivirine
Drug groups > Metabolizing enzyme substrate > DG01633  CYP3A/CYP3A4 substrate > DG00663  Rilpivirine
Drug classes > Antiviral > DG03107  Anti-HIV agent
Antimicrobials > Antivirals > Genome replication inhibitor > HIV reverse transcriptase inhibitor
New drug approvals in Europe [br08329.html] > European public assessment reports (EPAR) authorised medicine
New drug approvals in Japan [br08318.html] > Drugs with new active ingredients
New drug approvals in the USA, Europe and Japan [br08328.html] > Approval dates by FDA, EMA and PMDA
Drug metabolizing enzymes and transporters [br08309.html] > Drug metabolizing enzymes

Comment
Therapeutic category: 6250
ATC code: J05AG05
Chemical structure group: DG00663
Product (DG00663): D09720<JP> D09958<JP/US>
Product (mixture): D10836<JP/US> D11966<US>

Cross-references
CAS: 500287-72-9
PubChem: 124490460
PDB-CCD: T27[PDBj]
LigandBox: D09720
